Possible Homo sapiens genes, matched automatically to the figure's text: NLRP3, TBK1, XBP1, CGAS, IRF3

Caption: Antagonists of cGAS-STING pathway for liver diseases therapy. Multiple classes of cGAS-STING antagonists have shown protective effect in liver diseases
Paper: cGAS-STING Targeting Offers Novel Therapeutic Opportunities in Liver Diseases. Yumin Wang, et al. Drug Des Devel Ther. 2025;19(NA). PMC12256062, F8
Pathway figure: Antagonists of cGAS-STING pathway for liver diseases therapy
